# N-phosphocreatine hydrolase
KEGG reaction R01882

Equation
Phosphocreatine + H2O <=> Creatine + Orthophosphate

Compounds
H2O (C00001, H2O)
Orthophosphate (C00009, H3PO4)
Creatine (C00300, C4H9N3O2)
Phosphocreatine (C02305, C4H10N3O5P)

Substrate-product pairs
Creatine / Phosphocreatine (RC00203)

Enzymes
phosphoamidase (EC 3.9.1.1)

Cross-references
RHEA: 12980
